Complex: CUL4A-DDB1-WDR5B complex
Species: Homo sapiens
Database: CORUM
Cell line: HEK293 cells
Purification: coimmunoprecipitation
Reference: PMID 17041588

Subunits (3):
- CUL4A (cullin 4A): Cullin-4A
- DDB1 (damage specific DNA binding protein 1): DNA damage-binding protein 1
- WDR5B (WD repeat domain 5B): WD repeat-containing protein 5B
